Increased dopaminergic activity leading to endometrial adenocarcinomas (in Wistar rat)
Adverse outcome pathway 112, AOP-Wiki. Short name: Dopaminergic activity- endometrial carcinoma

Abstract:
This putative adverse outcome pathway (AOP) outlines potential key events leading to a tumor outcome in standard carcinogenicity models. This information is based largely on modes of action described previously in cited literature sources and is intended as a resource template for AOP development and data organization. Presentation in this Wiki does not indicate EPA acceptance of a particular pathway for a given reference agent, only that the information has been proposed in some manner. In addition, this putative AOP relates to the model species indicated and does not directly address issues of human relevance.

Events in order:
1. Molecular initiating event: Increase, Dopaminergic activity [cellular level]
2. Key event: Decreased, Prolactin [tissue level]
3. Key event: Agonism, Estrogen receptor [molecular level]
4. Key event: Decreased, Progesterone from corpus luteum [tissue level]
5. Key event: Increase, Hyperplasia (glandular epithelial cells of endometrium) [cellular level]
6. Adverse outcome: Increase, Endometrial adenocarcinomas [tissue level]

Causal links:
- Increase, Dopaminergic activity -> Decreased, Prolactin (adjacent)
- Decreased, Prolactin -> Agonism, Estrogen receptor (adjacent)
- Agonism, Estrogen receptor -> Decreased, Progesterone from corpus luteum (adjacent)
- Decreased, Progesterone from corpus luteum -> Increase, Hyperplasia (glandular epithelial cells of endometrium) (adjacent)
- Increase, Hyperplasia (glandular epithelial cells of endometrium) -> Increase, Endometrial adenocarcinomas (adjacent)

Taxa (evidence): Rattus norvegicus
Sex: Female

References:
Gunin, A. G., Emelianov, V., Tolmachev, A. S., & Tolmacheva, A. (2002). Effect of prolactin and dopaminergic drugs on uterine response to chronic estrogen exposure. J Endocrinol, 172(1), 61-69.
Harleman, J. H., Hargreaves, A., Andersson, H., & Kirk, S. (2012). A review of the incidence and coincidence of uterine and mammary tumors in Wistar and Sprague-Dawley rats based on the RITA database and the role of prolactin. Toxicol Pathol, 40(6), 926-930. doi: 10.1177/0192623312444621
O'Connor, J. C., Plowchalk, D. R., Van Pelt, C. S., Davis, L. G., & Cook, J. C. (2000). Role of prolactin in chloro-S-triazine rat mammary tumorigenesis. Drug Chem Toxicol, 23(4), 575-601. doi: 10.1081/DCT-100101972